microRNA: hsa-miR-3944-5p
Species: Homo sapiens
Database: miRTarBase
Content: experimentally tested microRNA to target interactions; genes are those of the organism named

Weak evidence from HITS-CLIP, PMID 19536157 (6):
- DUSP3 (dual specificity phosphatase 3)
- YWHAH-AS1 (YWHAH antisense RNA 1)
- MT1A (metallothionein 1A)
- WWC2 (WW and C2 domain containing 2)
- ZCCHC14 (zinc finger CCHC-type containing 14)
- GLG1 (golgi glycoprotein 1)

Weak evidence from HITS-CLIP, PMID 21572407 (2):
COL13A1, MED29

Weak evidence from HITS-CLIP, PMID 23313552 (3):
SCD, WASL, AFF1

Weak evidence from HITS-CLIP, PMID 23706177 (1):
- ZNF431 (zinc finger protein 431)

Weak evidence from HITS-CLIP, PMID 23824327 (12):
AFF2, ANGEL2, BSN, BTLA, DPY19L4, KDELR1, KLK2, LRCH3, MAGT1, MOCOS, RUVBL2, SASH1

Weak evidence from HITS-CLIP, PMID 27418678 (1):
NPAS3

Weak evidence from HITS-CLIP, PMID 28735896 (2):
- LAD1 (ladinin 1)
- NACC2 (NACC family member 2)

Weak evidence from PAR-CLIP, PMID 20371350 (10):
ZBTB18, DEPDC1B, CRKL, SCAMP2, FAM229B, ORC4, ZNF264, ST3GAL5, TTLL5, TMEM109

Weak evidence from PAR-CLIP, PMID 21572407 (19):
AASDHPPT, ADH4, ASB6, BLOC1S6, CDV3, CLIP1, COXFA4L3, EFCAB14, ENOX2, HDDC2, LIPA, LUZP1, MYH2, SLC25A46, SULT1B1, SUN2, ZFP36L1, ZNF507, ZNF805

Weak evidence from PAR-CLIP, PMID 22012620 (4):
MYBPC1, ZNF772, PER1, MAGI2

Weak evidence from PAR-CLIP, PMID 22291592 (1):
ZNF736

Weak evidence from PAR-CLIP, PMID 23446348 (13):
- DYRK1A (dual specificity tyrosine phosphorylation regulated kinase 1A)
- ELF4 (E74 like ETS transcription factor 4)
- ENPP6 (ectonucleotide pyrophosphatase/phosphodiesterase 6)
- G3BP2 (G3BP stress granule assembly factor 2)
- MCM7 (minichromosome maintenance complex component 7)
- MRPL17 (mitochondrial ribosomal protein L17)
- POFUT1 (protein O-fucosyltransferase 1)
- PPP6R3 (protein phosphatase 6 regulatory subunit 3)
- PPWD1 (peptidylprolyl isomerase domain and WD repeat containing 1)
- SOD2 (superoxide dismutase 2)
- ZNF117 (zinc finger protein 117)
- ZNF460 (zinc finger protein 460)
- ZNF85 (zinc finger protein 85)

Weak evidence from PAR-CLIP, PMID 23592263 (25):
- ADCY9 (adenylate cyclase 9)
- ANKRD11 (ankyrin repeat domain 11)
- BCL7B (BAF chromatin remodeling complex subunit BCL7B)
- GID4 (GID complex subunit 4 homolog)
- GNS (glucosamine (N-acetyl)-6-sulfatase)
- ITPRIP (inositol 1,4,5-trisphosphate receptor interacting protein)
- MAT2A (methionine adenosyltransferase 2A)
- MEMO1 (mediator of cell motility 1)
- MGRN1 (mahogunin ring finger 1)
- MLLT1 (MLLT1 super elongation complex subunit)
- MPLKIP (M-phase specific PLK1 interacting protein)
- MTFR1 (mitochondrial fission regulator 1)
- OTUB1 (OTU deubiquitinase, ubiquitin aldehyde binding 1)
- PGAM4 (phosphoglycerate mutase family member 4)
- RAD21 (RAD21 cohesin complex component)
- SLC36A1 (solute carrier family 36 member 1)
- STX6 (syntaxin 6)
- TBPL1 (TATA-box binding protein like 1)
- TECPR2 (tectonin beta-propeller repeat containing 2)
- TMEM64 (transmembrane protein 64)
- TNRC6A (trinucleotide repeat containing adaptor 6A)
- TSPAN6 (tetraspanin 6)
- VMA21 (vacuolar ATPase assembly factor VMA21)
- ZDHHC6 (zDHHC palmitoyltransferase 6)
- ZNF138 (zinc finger protein 138)

Weak evidence from PAR-CLIP, PMID 24398324 (1):
RBBP6

Weak evidence from PAR-CLIP, PMID 26701625 (14):
- CGN (cingulin)
- DIAPH1 (diaphanous related formin 1)
- FKBP8 (FKBP prolyl isomerase 8)
- HDAC7 (histone deacetylase 7)
- MAFK (MAF bZIP transcription factor K)
- MICOS10-NBL1 (MICOS10-NBL1 readthrough)
- MT1E (metallothionein 1E)
- NBL1 (NBL1, DAN family BMP antagonist)
- PGAM1 (phosphoglycerate mutase 1)
- PGAM5 (PGAM family member 5, mitochondrial serine/threonine protein phosphatase)
- RAB1B (RAB1B, member RAS oncogene family)
- RPRD1B (regulation of nuclear pre-mRNA domain containing 1B)
- STK35 (serine/threonine kinase 35)
- WASF2 (WASP family member 2)

Weak evidence from PAR-CLIP, PMID 27292025 (3):
SPATA2, MDM4, CAPZA1
